Drug: Walnut
KEGG drug D09132

## Properties
* Source: Juglans regia

## Efficacy
* Analeptic

## Classification
* Risk category of Japanese OTC drugs > Third-class OTC drugs > Crude drugs > Walnut
* Crude drugs > Dicot plants: rosids > Juglandaceae (walnut family)

## Comment
* Juglandaceae (walnut family) English walnut

## Cross-references
* PubChem: 96025812
